Possible Homo sapiens genes, matched automatically to the figure's text: H2AX, ATM, RAD52
Possible Mus musculus genes, matched automatically to the figure's text: H2ax, Atm, Rad52

Caption: Schematic diagram of the possible mechanisms involved in Nano-Ni-induced cell transformation. Nano-Ni exposure causes DNA damage, which induces the DNA damage response. Repeated insults may cause erroneous DNA repair. Nano-Ni exposure also induces HIF-1α nuclear accumulation, which causes defective DNA repair through up-regulation of miR-210 and down-regulation of Rad52. Both DNA damage and defective DNA repair may contribute to increased genomic instability, leading to cell transformation
Paper: Nickel nanoparticle-induced cell transformation: involvement of DNA damage and DNA repair defect through HIF-1α/miR-210/Rad52 pathway. Yiqun Mo, et al. J Nanobiotechnology. 2021;19:370. PMC8600818, F9
Pathway figure: Nickel nanoparticle-induced cell transformation: involvement of DNA damage and DNA repair defect through HIF-1A/miR-210/Rad52 pathway
